# toluene methyl-monooxygenase
EC 1.14.15.26
Class: Oxidoreductases > Acting on paired donors, with incorporation or reduction of molecular oxygen > With reduced iron-sulfur protein as one donor, and incorporation of one atom of oxygen into the other donor
Systematic name: methylbenzene,ferredoxin:oxygen oxidoreductase (methyl-hydroxylating)
Also called: xylM (gene names); ntnM (gene names)

## Reaction
* (1) toluene + O2 + 2 reduced ferredoxin [iron-sulfur] cluster + 2 H+ = benzyl alcohol + 2 oxidized ferredoxin [iron-sulfur] cluster + H2O
* (2) p-xylene + O2 + 2 reduced ferredoxin [iron-sulfur] cluster + 2 H+ = 4-methylbenzyl alcohol + 2 oxidized ferredoxin [iron-sulfur] cluster + H2O
* (3) m-xylene + O2 + 2 reduced ferredoxin [iron-sulfur] cluster + 2 H+ = 3-methylbenzyl alcohol + 2 oxidized ferredoxin [iron-sulfur] cluster + H2O

## Reactions in KEGG
* o-Xylene + Oxygen + 2 Reduced ferredoxin + 2 H+ <=> 2-Methylbenzyl alcohol + 2 Oxidized ferredoxin + H2O (R05442)
* Benzyl alcohol + 2 Oxidized ferredoxin + H2O <=> Toluene + Oxygen + 2 Reduced ferredoxin + 2 H+ (R02550)
* p-Xylene + Oxygen + 2 Reduced ferredoxin + 2 H+ <=> 4-Methylbenzyl alcohol + 2 Oxidized ferredoxin + H2O (R05288)
* m-Xylene + Oxygen + 2 Reduced ferredoxin + 2 H+ <=> 3-Methylbenzyl alcohol + 2 Oxidized ferredoxin + H2O (R05443)

## Substrates
* toluene; O2; reduced ferredoxin [iron-sulfur] cluster; H+; p-xylene; m-xylene

## Products
* benzyl alcohol; oxidized ferredoxin [iron-sulfur] cluster; H2O; 4-methylbenzyl alcohol; 3-methylbenzyl alcohol

## Pathways
* Xylene degradation (map00622)
* Toluene degradation (map00623)
* Metabolic pathways (map01100)
* Microbial metabolism in diverse environments (map01120)

## Comment
* The enzyme, characterized from several Pseudomonas strains, catalyses the first step in the degradation of toluenes and xylenes. It has a broad substrate specificity and is also active with substituted compounds, such as chlorotoluenes. The electrons are provided by a reductase (EC 1.18.1.3, ferredoxin---NAD+ reductase) that transfers electrons from NADH via FAD and an [2Fe-2S] cluster. The enzyme can also act on its products, producing gem-diols that spontaneously dehydrate to form aldehydes.

## Orthologs
* toluene methyl-monooxygenase (xylM, K15757)

## History
* EC 1.14.15.26 created 2018

## References
* Suzuki M et al. Primary structure of xylene monooxygenase: similarities to and differences from the alkane hydroxylation system. J Bacteriol 173:1690-5 (1991) PMID:1999388
* Shaw JP and Harayama S. Purification and characterisation of the NADH:acceptor reductase component of xylene monooxygenase encoded by the TOL plasmid pWW0 of Pseudomonas putida mt-2. Eur J Biochem 209:51-61 (1992) PMID:1327782
* Brinkmann U and Reineke W. Degradation of chlorotoluenes by in vivo constructed hybrid strains: problems of  enzyme specificity, induction and prevention of meta-pathway. FEMS Microbiol Lett 75:81-7 (1992) PMID:1526468
* James KD and Williams PA. ntn genes determining the early steps in the divergent catabolism of 4-nitrotoluene and toluene in Pseudomonas sp. strain TW3. J Bacteriol 180:2043-9 (1998) PMID:9555884
